Pathway: lipoprotein biosynthesis (diacylglyceryl transfer)
Organism: Salmonella paratyphi A (strain ATCC 9150 / SARB42)

Class: Protein modification

Member: Phosphatidylglycerol--prolipoprotein diacylglyceryl transferase, gene lgt (SPA2867), UniProt Q5PEN5, EC 2.5.1.145
  L-cysteinyl-[prolipoprotein] + a 1,2-diacyl-sn-glycero-3-phospho-(1'-sn-glycerol) = an S-1,2-diacyl-sn-glyceryl-L-cysteinyl-[prolipoprotein] + sn-glycerol 1-phosphate + H(+) [RHEA:56712]
  Location: Cell inner membrane; Multi-pass membrane protein
  Evidence for the pathway: by sequence model
